Reaction: (S)-lactate (MNXM1371363) + 2 Ferricytochrome c (MNXM731967) = pyruvate (MNXM23) + 2 Ferrocytochrome (MNXM5750)
Not balanced or not checked.
Compounds:
- (S)-lactate (MNXM1371363; chebi:16651), C3H5O3, charge -1, SMILES C[C@H](O)C(=O)[O-]
- Ferricytochrome c (MNXM731967; biggM:ficytc)
- pyruvate (MNXM23; chebi:15361), C3H3O3, charge -1, SMILES CC(=O)C(=O)[O-]
- Ferrocytochrome (MNXM5750; hmdb:HMDB0012947), C33H32FeN4O4, charge 2, SMILES C=CC1=C2C=C3C(C)=C(C)C4=[N+]3[Fe]35N6C(=C4)C(C)=C(CCC(=O)O)C6=CC4=[N+]3C(=CC(=C1C)N25)C(C)=C4CCC(=O)O

The same reaction in each source database:
- BiGG: 2 Ferrocytochrome c C42H53FeN8O6S2 + 2 H+ + Pyruvate = 2 Ferricytochrome c C42H52FeN8O6S2 + L-Lactate
- BiGG: 2 H+ + Pyruvate + 2 Ferrocytochrome c C42H53FeN8O6S2 = 2 Ferricytochrome c C42H52FeN8O6S2 + L-Lactate
- BiGG: Pyruvate + 2 Ferrocytochrome c C42H53FeN8O6S2 = L-Lactate + 2 Ferricytochrome c C42H52FeN8O6S2
- BiGG: 2 Ferrocytochrome c C42H53FeN8O6S2 + Pyruvate = 2 Ferricytochrome c C42H52FeN8O6S2 + L-Lactate

Names: L-lactate dehydrogenase (cytochrome); L-Lactate dehydrogenase (ferricytochrome); L LACD; L LACDm

Source identifiers: BiGG LLDH_ferr_m, BiGG LLDH_ferr_x, BiGG L_LACD, BiGG L_LACDm
MetaNetX MNXR101095
